zeaxanthin biosynthesis

Organism: Arabidopsis thaliana
Source: AraCyc 15.0

Reactions in order:
1. all-trans-β-carotene + oxygen + NADH + H+ => β-cryptoxanthin + H2O + NAD+ (EC 1.14.99.-; RXN-8025)
   enzyme: β-ring hydroxylase, encoded by β-OHase 1 (AT4G25700.1); located in plastid; evidence: experimental, PMID 8798688, 12782726
   enzyme: β-ring hydroxylase, encoded by β-OHase 2 (AT5G52570.1); evidence: experimental, PMID 11587509, 12782726
2. β-cryptoxanthin + oxygen + NADH + H+ => zeaxanthin + H2O + NAD+ (EC 1.14.99.-; RXN-8026)
   enzyme: β-ring hydroxylase, encoded by β-OHase 1 (AT4G25700.1); located in plastid; evidence: experimental, PMID 8798688, 12782726
   enzyme: β-ring hydroxylase, encoded by β-OHase 2 (AT5G52570.1); evidence: experimental, PMID 11587509, 12782726

Genes (2): BETA-OHASE 1, BETA-OHASE 2

Identifier: PWY-5944
Pathway class: C40 Carotenoid Biosynthesis
Linked pathways: all-trans-β-carotene -> β-carotene biosynthesis
Evidence: experimental
References: PMID 12782726, 11587509

Summary:
General information: 

Carotenoids with cyclic ends are integral constituents of plants, algae and cyanobacteria photosynthetic reaction centers. Animals, including humans, cannot synthesize carotenoids, although they are an essential source of retinoids and vitamin A. These isoprenoids pigments are lipid-soluble and are involved in a variety of functions including: protection against photooxidative stress through energy-dissipation of excess light absorbed by the antenna pigments; light-harvest for photosynthesis; the prominent lutein, as well as zeaxanthin, are involved in the reduction of cataract and macular degeneration; others are exploited as coloring agents in flowers and fruits to attract pollinators (and in industry as food colorant) and agents of seed dispersal; finally they are precursors for the plant growth hormone abscisic acid and vitamin A (for a succinct review of the applications of carotenoids, see [PMID 15012246]).

Carotenoids are C40 isoprenoids which consist of eight isoprene units and can be divided in two major groups: carotene and xanthophylls. Carotenes are linear or cyclized hydrocarbons such as lycopene, α-carotene and β-carotene. Xanthophylls are oxygenated derivatives (epoxy, keto or hydroxyl groups) of carotenes; for example: lutein, zeaxanthin. The carotenoid composition varies from species to species; the concentration and composition of xanthophylls are affected by light intensity and the accumulation of specific carotenoids in fruit and flower chromoplasts is a highly, developmentally regulated process [PMID 12232210, 8485401]. Important carotenoids variations are observed during fruit ripening (for review, see [PMID 10205893]). Higher plant chloroplasts typically accumulate lutein, β-carotene, violaxanthin and neoxanthin in the thylakoid membrane-bound photosystems [PMID 1885603]. β-Carotene is generally found in the reaction center where it plays a critical photoprotective role by quenching triplet chlorophyll and singlet oxygen, and can undergo rapid degradation during photooxidation. Adjacent to the reaction centers, in the core complex proteins, β-carotene and lutein can be found [PMID 1885603, 8444169]. Finally, the surrounding antenna complexes contain xanthophylls (lutein, violaxanthin and neoxanthin) [PMID 1885603, 8444169]. In the chromoplasts of ripening fruits and flower petals, and in the chloroplasts of senescing leaves, the carotenoids are found in membranes or in oil bodies or other structures within the stroma.

This pathway: 

Carotenes are oxygenated in various ways (hydroxylation, epoxydation, de-epoxidation) to form xanthophylls which comprise most of the carotenoid pigments in the thylakoid membranes. Hydroxylations play an important role in the oxygenation of carotenes and are catalyzed by hydroxylases acting specifically onto β or ε rings.

It has been postulated that the regulation of ε-cyclase, possibly through control of gene expression, determines xanthophylls composition in leaves and other plant tissues, since its products (δ-carotene) is destined to the α-carotene branch [PMID 10205893].

Zeaxanthin is one of the most common carotenoid alcohols found in nature. It is the pigment that gives corn, saffron, and many other plants their characteristic color. Zeaxanthin breaks down to form picrocrocin and safranal, which are responsible for the taste and aroma of saffron.
